methylglyoxal degradation III

Source: MetaCyc pathway diagram

Processes:
1. NADPH + H+ + methylglyoxal => acetol + NADP+
   catalysed by: aldehyde reductase (chloroplastic); aldehyde reductase; aldo-keto reductase family 4 member C8; aldehyde reductase (chloroplastic) [chloroplast]; YqhD; aldose reductase; aldo-keto reductase family 4 member C9 [chloroplast]
2. NADH + H+ + acetol <=> (S)-propane-1,2-diol + NAD+
   catalysed by: aldose reductase; GldA

Identifier: PWY-5453
